# collectrin
KEGG ortholog K20004
Symbol: TMEM27

Functional classification
* KEGG Orthology (KO) > Brite Hierarchies > Protein families: genetic information processing > Membrane trafficking
* Membrane trafficking > SNARE > SNARE associated proteins > Others

Genes in model organisms
* Homo sapiens (human): CLTRN
* Mus musculus (house mouse): Cltrn
* Rattus norvegicus (rat): Cltrn
* Danio rerio (zebrafish): cltrn

Cross-references
* GO: 0008237 0008241

References
* Fukui K et al. The HNF-1 target collectrin controls insulin exocytosis by SNARE complex formation. Cell Metab 2:373-84 (2005) doi:10.1016/j.cmet.2005.11.003
